SDH5 (SGD:S000005432)
GO-CAM causal activity model. Organism: Saccharomyces cerevisiae S288C.

Annotated activities:
- SDH5 acts in mitochondrial respiratory chain complex II assembly [mutant phenotype: PMID 23043141]
- SDH5 acts in ascospore formation [high throughput mutant phenotypic: PMID 12586695]
- SDH5 acts in tricarboxylic acid cycle [physical interaction: PMID 19628817]
Other statements:
- SDH5 (located in mitochondrion) [high throughput direct assay: PMID 14562095]